RBM15-AS1 (Homo sapiens): relations recorded in Comparative Toxicogenomics Database

RBM15-AS1 is affected by Aflatoxin B2 alpha [PMID 30157460]; aflatoxin B1 [PMID 30157460]; benzo[a]pyrene [PMID 30157460]; bisphenol A [PMID 31601247]; fulvestrant [PMID 31601247]; sodium arsenite [PMID 34032870].